Variant: ARHGEF9 mutation
KEGG variant 23229v1, Homo sapiens
Type: Loss of function
Gene: ARHGEF9  rho guanine nucleotide exchange factor 9 isoform 1

Variations
- mutations; OmimVar: 300429

Networks
- Neuroactive ligand signaling (nt06544)

Diseases
- Early infantile epileptic encephalopathy (H00606)

References
- Shimojima K et al. Loss-of-function mutation of collybistin is responsible for X-linked mental retardation associated with epilepsy. J Hum Genet 56:561-5 (2011) PMID:21633362
